Kinetic measurements of one enzymatic reaction
Arabidopsis thaliana: With NAD(+) or NADP(+) as acceptor (EC 1.1.1), AKR4C9 (Q0PGJ6). Source: NADPH-dependent reductases involved in the detoxification of reactive carbonyls in plants (PMID 21169366).
  - forward direction; rate law Michaelis-Menten; recombinant; pH 7; Km(Propanal) 0.07 M, kcat/Km(Propanal) 630 M^-1 s^-1, concentration(NADPH) 0.0001 M, kcat 44 s^-1
Candida intermedia: aldehyde reductase (EC 1.1.1.21). Source: Multiple forms of xylose reductase in Candida intermedia: comparison of their functional properties using quantitative structure-activity relationships, steady-state kinetic analysis, and pH studies (PMID 14690376).
  - forward direction; rate law Michaelis-Menten; pH 7, 25 °C; Km(Propanal) 0.078 M, concentration(NADPH) 0.00022 M, kcat 6.9 s^-1, kcat/Km(Propanal) 90 M^-1 s^-1
Cryptococcus flavus: aldehyde reductase (EC 1.1.1.21).
  - forward direction; rate law Michaelis-Menten; recombinant; pH 7, 25 °C; Km(Propanal) 0.034 M, kcat/Km(Propanal) 380 M^-1 s^-1, concentration(NADPH) 0.00022 M, kcat 12.9 s^-1
Escherichia coli: alcohol dehydrogenase (NADP+) (EC 1.1.1.2), yqhD (Q46856). Source: Crystal structure of E.coli alcohol dehydrogenase YqhD: evidence of a covalently modified NADP coenzyme (PMID 15327949).
  - reverse direction; recombinant; pH 7.7, 22 °C; concentration(NADP+) 0.0005 M, concentration(1-Propanol) 0 to 0.1 M, kcat/Km(1-Propanol) 0.05 M^-1 s^-1, Km(1-Propanol) 0.02 ± 0.011 M, kcat 0.001 ± 0.0001667 s^-1, concentration(unknown compound) 6e-07 M
Homo sapiens: carbonyl reductase (NADPH) (EC 1.1.1.184), CBR1 (P16152). Source: Properties and tissue distribution of mouse monomeric carbonyl reductase (PMID 9743262).
  - forward direction; tissue liver
Homo sapiens: alcohol dehydrogenase (NADP+) (EC 1.1.1.2). Source: Purification and properties of aldehyde reductases from human placenta (PMID 3890957).
  - forward direction; tissue placenta; pH 7, 37 °C; Km(Propanal) 0.00263 M, concentration(NADPH) 0.0001 M
Homo sapiens: alcohol dehydrogenase (NADP+) (EC 1.1.1.2). Source: Purification and properties of human liver aldehyde reductases (PMID 6753936).
  - forward direction; tissue liver; rate law Michaelis-Menten; pH 5.3, 37 °C; Km(Propanal) 8e-06 M, concentration(NADPH) 0.0001 M
Homo sapiens: alcohol dehydrogenase (NADP+) (EC 1.1.1.2), AKR1A1 (P14550). Source: Purification and properties of NADPH-dependent aldehyde reductase from human liver (PMID 16919).
  - forward direction; tissue liver; rate law Michaelis-Menten; pH 7, 25 °C; concentration(NADPH) 0.0001 M, Km(Propanal) 0.0029 M, kcat 0.46 s^-1
Homo sapiens: alcohol dehydrogenase (NADP+) (EC 1.1.1.2), AKR1A1 (P14550). Source: Purification and properties of aldehyde reductases from human placenta (PMID 3890957).
  - forward direction; tissue placenta; pH 5.3, 37 °C; Km(Propanal) 0.00021 M, concentration(NADPH) 0.0001 M
Homo sapiens: alcohol dehydrogenase (NADP+) (EC 1.1.1.2), AKR1A1 (P14550). Source: Purification and properties of human liver aldehyde reductases (PMID 6753936).
  - forward direction; tissue liver; rate law Michaelis-Menten; pH 7, 37 °C; concentration(NADPH) 0.0001 M, Km(Propanal) 0.01428 M
Homo sapiens: aldehyde reductase (EC 1.1.1.21).
  - forward direction; rate law Sequential ordered Bi Bi; recombinant; pH 7, 25 °C; Km(Propanal) 0.0017 M, concentration(NADPH) 0.0001 M, kcat 1.867 s^-1, kcat/Km(Propanal) 1083 M^-1 s^-1
Mus musculus: carbonyl reductase (NADPH) (EC 1.1.1.184), Cbr1 (P48758). Source: Properties and tissue distribution of mouse monomeric carbonyl reductase (PMID 9743262).
  - forward direction; tissue cerebellum; concentration(Propanal) 0.001 M, concentration(NADPH) 7.5e-05 M, Vmax 3.333e-07 mol s^-1 g^-1
Pyrococcus furiosus: alcohol dehydrogenase (EC 1.1.1.1), adhA (O73949). Source: Genetic and biochemical characterization of a short-chain alcohol dehydrogenase from the hyperthermophilic archaeon Pyrococcus furiosus (PMID 11358525).
  - forward direction
  - reverse direction
Saccharomyces cerevisiae: alcohol dehydrogenase (NADP+) (EC 1.1.1.2). Source: Purification and characterization of a novel NADP-dependent branched-chain alcohol dehydrogenase from Saccharomyces cerevisiae (PMID 9327572).
  - forward direction; rate law Substrate inhibition; pH 6.7, 30 °C; Ki(Propanal) 0.0466 M, concentration(NADPH) 0.00015 M, kcat/Km(Propanal) 1400 M^-1 s^-1, kcat 55 s^-1, Km(Propanal) 0.0389 M
Sus scrofa: alcohol dehydrogenase (NADP+) (EC 1.1.1.2), AKR1A1 (P50578). Source: The purification and properties of an NADPH-linked aldehyde reductase from pig brain (PMID 4145890).
  - forward direction; tissue brain; pH 7.2, 30 °C; concentration(NADPH) 0.00015 M, Km(Propanal) 0.33 M

Reaction: H+ + NADPH + Propanal <-> NADP+ + 1-Propanol (SABIO-RK)